MNXR146037: Phosphatidylinositol 3-phosphate 5-kinase

Reaction: ATP + 1-phosphatidyl-1D-myo-inositol 3-phosphate(3-) = ADP + 1-phosphatidyl-1D-myo-inositol 3,5-bisphosphate(5-)
Not balanced or not checked.
Compounds:
- ATP (MNXM3; chebi:30616), C10H12N5O13P3, charge -4, SMILES NC1=NC=NC2=C1N=CN2[C@@H]1O[C@H](COP(=O)([O-])OP(=O)([O-])OP(=O)([O-])[O-])[C@@H](O)[C@H]1O
- 1-phosphatidyl-1D-myo-inositol 3-phosphate(3-) (MNXM726047; biggM:pail3p_cho)
- ADP (MNXM40333; chebi:456216), C10H12N5O10P2, charge -3, SMILES NC1=NC=NC2=C1N=CN2[C@@H]1O[C@H](COP(=O)([O-])OP(=O)([O-])[O-])[C@@H](O)[C@H]1O
- 1-phosphatidyl-1D-myo-inositol 3,5-bisphosphate(5-) (MNXM731565; biggM:pail35p_cho)
EC numbers: 2.7.1.150 (1-phosphatidylinositol-3-phosphate 5-kinase)

The same reaction in each source database:
- BiGG PI3P5K_cho (Phosphatidylinositol 3-phosphate 5-kinase): ADP C10H12N5O10P2 + H+ + 1-phosphatidyl-1D-myo-inositol 3,5-bisphosphate(5-) = ATP C10H12N5O13P3 + 1-phosphatidyl-1D-myo-inositol 3-phosphate(3-)
- BiGG RE2974G (RE2974): ADP C10H12N5O10P2 + H+ + 1-phosphatidyl-1D-myo-inositol 3,5-bisphosphate(5-) = ATP C10H12N5O13P3 + 1-phosphatidyl-1D-myo-inositol 3-phosphate(3-)
- BiGG RE2974N (RE2974): ADP C10H12N5O10P2 + H+ + 1-phosphatidyl-1D-myo-inositol 3,5-bisphosphate(5-) = ATP C10H12N5O13P3 + 1-phosphatidyl-1D-myo-inositol 3-phosphate(3-)
- BiGG RE2974R (RE2974): H+ + ADP C10H12N5O10P2 + 1-phosphatidyl-1D-myo-inositol 3,5-bisphosphate(5-) = ATP C10H12N5O13P3 + 1-phosphatidyl-1D-myo-inositol 3-phosphate(3-)
